Mir1895 (MGI:MGI:3811410)
GO-CAM causal activity model. Organism: Mus musculus.

Annotated activities:
- Mir1895 acts causally upstream of or within cellular response to mechanical stimulus [direct assay: PMID 25959411]